matairesinol biosynthesis

Organisms with evidence: Forsythia x intermedia, Podophyllum peltatum, Thuja plicata
Source: MetaCyc

Identifier: PWY-5466
Pathway class: Lignan Biosynthesis
Linked pathways: (+)-pinoresinol -> sesamin biosynthesis; coniferyl alcohol -> phenylpropanoid biosynthesis
Expected taxonomic range: Viridiplantae
References: PMID 14995053, 11423139, 10859176, 16023845, 8994027, 8910615, 15377220, 10800470, 9872995, 12135368, 14992596, 12359517, 16493463, 16311631, 2037574, 15949826, 11278426, 15653677

Summary:
General Background

Lignans are a group of dimeric and/or oligomeric plant natural compounds of phenylpropanoid origin. They represent a structurally highly diverse compound class that is characterized by a 8,8'-linkage found in the C6-C3 dimers of coniferyl alcohol or other cinnamoyl alcohols although other interunit linkages (e.g. 8-5', 8-O-4) may also occur [Lewis99a] [Fuss03].

Lignans and lignins are biosynthesized in two major branches which descend from the phenylpropanoid pathway. During the conquest of land this pathway has been substantially advanced with consequences for derivative biosyntheses such as for lignins/lignans, hydrolyzable and condensed tannins and flavonoids [Stafford00]. Lignans are widespread among the plant kingdom but have not been found in aquatic plants such as algae indicating their crucial contribution to adaptation and fitness of terrestrial plants [Ayres90] [PMID 11423139]. The structural biopolymers lignins and lignans accomplish different tasks in plants, lignins are involved in structural support and lignans have been attributed to protection and defense as their primary physiological functions. Taken together lignins and lignans count for about 30% of carbon in vascular plants [Lewis99a].

Beside their recognized functions as defense compounds in plants some lignans have attracted the attention of scientists because of their application in medicine and human health [MacRae84]. Lignans possess most effective health protective and curative properties and have been employed as antioxidants [PMID 14995053], anti-carcinogenic agents [PMID 10800470] [PMID 16311631] and phytoestrogens [PMID 15377220].

Lignans can be subdivided into several structural subfamilies. The matairesinol pathway is an excellent example for a pathway that not only contains several types of lignans but also gives rise to other lignan subfamilies. (+)-pinoresinol (a furofuran) is sequentially converted to (+)-lariciresinol (a benzylaryltetrahydrofuran), (-)-secoisolariciresinol (a dibenzylbutane) and (-)-matairesinol (a dibenzylbutyrolactone) which is an intermediate in the biosynthetic route towards podophyllotoxin (an aryltetrahydronaphthalene) (compare podophyllotoxin and 6-methoxypodophyllotoxin biosynthesis).

About This Pathway

Most lignans are optically active which results from the stereo-specific linkage that builds the various dimers. The unique protein that mediates the regio- and stereospecificity of bimolecular phenoxy radical coupling to generate oligomeric lignans and polymeric lignins has been identified and characterized [PMID 8994027]. It could be demonstrated that this protein forms a multigene family in plants [PMID 12359517] which are not limited to the formation of lignans but has been found to be involved in other biosyntheses of various phenolics employing corresponding radicals. The protein named 'dirigent protein' (DP) does not express any catalytic activity and serves only to bind and orientate the coniferyl alcohol-derived free radicals [PMID 10859176] [PMID 16023845]. The first step of the biosynthesis therefore includes two proteins, one enzyme which may be a unspecific oxidase and/or laccase and the dirigent protein mediating the radical-radical coupling with two coniferyl alcohol radical substrates [PMID 12135368] [PMID 14992596].

Two distinct enzyme classes of (+)-pinoresinol/(+)-lariciresinol reductase (PLR) have been identified that catalyze the second step in the matairesinol biosynthesis. Those enzymes are bifunctional and catalyze the enantioselective reduction of (+)-pinoresinol and (+)-lariciresinol towards (-)-secoisolaricinol as discovered in Forsythia [PMID 8910615] - left branch of the pathway- or engenders the formation of the opposite enantiomer (+)-secoisolariciresinol from (-)-pinoresinol and (-)-lariciresinol intermediates as demonstrated in western red cedar [PMID 9872995] - right branch of the pathway. Those enantiospecific enzymes have also been found in different species of the same genus [PMID 15949826].

Another bifunctional enzyme, i.e. (-)-secoisolariciresinol dehydrogenase (SDH) affords the formation of (-)-matairesinol [PMID 2037574] via the stable intermediate (-)-lactol [PMID 11278426]. The reaction mechanism was investigated in detail by means of the crystallized protein and it was shown that a catalytic triad with a strictly conserved tyrosine residue [PMID 15653677] was essential for catalytic activity [PMID 16493463].

Reactions in order:
1. 2 coniferyl alcohol + hydrogen peroxide => 2 coniferyl alcohol radical + 2 H2O (EC 1.11.1.7; RXN-17352)
   no enzyme is linked to this step in the database
2. 4 coniferyl alcohol + oxygen => 4 coniferyl alcohol radical + 2 H2O (EC 1.10.3.2; RXN-17351)
   no enzyme is linked to this step in the database
3. 2 coniferyl alcohol radical => (+)-pinoresinol (EC 1.10.3.-; RXN-8677)
   enzyme: (+)-pinoresinol-forming dirigent protein [Forsythia x intermedia], encoded by psd_Fi2 (Q9SDR6)
   enzyme: (+)-pinoresinol-forming dirigent protein [Forsythia x intermedia], encoded by PSD_Fi1 (Q9SDR7); cofactors: FMN; activated by ammonium persulfate
   follows step 1
4. (+)-pinoresinol + NADPH + H+ => (+)-lariciresinol + NADP+ (EC 1.23.1.1; RXN-8678)
   enzyme: (+)-pinoresinol reductase [Sphingobium sp. SYK-6], encoded by pinZ (G2IMF2)
   enzyme: (+)-pinoresinol reductase [Linum perenne], encoded by PLR (A3R052)
   enzyme: (+)-pinoresinol reductase, gene not recorded (protein PLR subunit)
   enzyme: (+)-pinoresinol reductase [Forsythia x intermedia], encoded by PLR-Fi1
5. (+)-lariciresinol + NADPH + H+ => (-)-secoisolariciresinol + NADP+ (EC 1.23.1.2; RXN-8679)
   enzyme: (+)-lariciresinol reductase, gene not recorded (protein PLR subunit)
   enzyme: (+)-lariciresinol reductase [Linum perenne], encoded by PLR (A3R052)
   enzyme: (+)-lariciresinol lyase [Forsythia x intermedia], encoded by PLR-Fi1
6. (-)-secoisolariciresinol + NAD+ => (3R,4R)-3,4-bis(4-hydroxy-3-methoxybenzyl)tetrahydro-2-furanol + NADH + H+ (EC 1.1.1; RXN-8680)
   enzyme: (-)-secoisolariciresinol dehydrogenase, gene not recorded (protein SDH subunit)
   enzyme: (-)-secoisolariciresinol dehydrogenase [Forsythia x intermedia], encoded by SDH
   enzyme: (-)-secoisolariciresinol dehydrogenase [Podophyllum peltatum], encoded by SDH
7. (3R,4R)-3,4-bis(4-hydroxy-3-methoxybenzyl)tetrahydro-2-furanol + NAD+ => H+ + (-)-matairesinol + NADH (EC 1.1.1.-; RXN-8681)
   enzyme: (-)-lactol dehydrogenase, gene not recorded (protein SDH subunit)
   enzyme: (-)-secoisolariciresinol dehydrogenase [Forsythia x intermedia], encoded by SDH
   enzyme: (-)-secoisolariciresinol dehydrogenase [Podophyllum peltatum], encoded by SDH
8. 2 coniferyl alcohol radical => (-)-pinoresinol (RXN-17353)
   no enzyme is linked to this step in the database
   follows step 2, 1
9. (-)-pinoresinol + NADPH + H+ => (-)-lariciresinol + NADP+ (EC 1.23.1.3; RXN-8683)
   enzyme: (-)-pinoresinol reductase [Linum perenne], encoded by PLR (A3R052)
   enzyme: (-)-pinoresinol reductase [Sphingobium sp. SYK-6], encoded by pinZ (G2IMF2)
   enzyme: (-)-pinoresinol reductase, gene not recorded (protein PLR subunit)
   enzyme: (-)-pinoresinol reductase [Thuja plicata], encoded by PLR
10. (-)-lariciresinol + NADPH + H+ => (+)-secoisolariciresinol + NADP+ (EC 1.23.1.4; RXN-8684)
   enzyme: (-)-lariciresinol reductase, gene not recorded (protein PLR subunit)
   enzyme: (-)-lariciresinol reductase [Linum perenne], encoded by PLR (A3R052)
   enzyme: (-)-lariciresinol reductase [Thuja plicata], encoded by PLR

Genes (6): psd_Fi2, PSD_Fi1, pinZ, PLR, PLR-Fi1, SDH
